MNXR99439: fatty-acid-synthase---tri-methyl-lignoceric-acid

Reaction: (S)-methylmalonyl-CoA (MNXM1107904) + Di-methyl behenic acid (MNXM6237) + 2 NADPH (MNXM738702) = CO2 (MNXM13) + Tri-methyl lignoceric acid (MNXM4851) + 2 NADP(+) (MNXM5) + CoA (MNXM727276) + H2O (WATER)
Not balanced or not checked.
Compounds:
- (S)-methylmalonyl-CoA (MNXM1107904; chebi:57327), C25H35N7O19P3S, charge -5, SMILES C[C@@H](C(=O)[O-])C(=O)SCCNC(=O)CCNC(=O)[C@H](O)C(C)(C)COP(=O)([O-])OP(=O)([O-])OC[C@H]1O[C@@H](N2C=NC3=C2N=CN=C3N)[C@H](O)[C@@H]1OP(=O)([O-])[O-]
- Di-methyl behenic acid (MNXM6237; biggM:dmbhn)
- NADPH (MNXM738702; chebi:57783), C21H26N7O17P3, charge -4, SMILES NC(=O)C1=CN([C@@H]2O[C@H](COP(=O)([O-])OP(=O)([O-])OC[C@H]3O[C@@H](N4C=NC5=C4N=CN=C5N)[C@H](OP(=O)([O-])[O-])[C@@H]3O)[C@@H](O)[C@H]2O)C=CC1
- CO2 (MNXM13; chebi:16526), CO2, charge 0, SMILES O=C=O
- Tri-methyl lignoceric acid (MNXM4851; biggM:tamlgnc)
- NADP(+) (MNXM5; chebi:58349), C21H25N7O17P3, charge -3, SMILES NC(=O)C1=CC=C[N+]([C@@H]2O[C@H](COP(=O)([O-])OP(=O)([O-])OC[C@H]3O[C@@H](N4C=NC5=C4N=CN=C5N)[C@H](OP(=O)([O-])[O-])[C@@H]3O)[C@@H](O)[C@H]2O)=C1
- CoA (MNXM727276; chebi:57287), C21H32N7O16P3S, charge -4, SMILES CC(C)(COP(=O)([O-])OP(=O)([O-])OC[C@H]1O[C@@H](N2C=NC3=C2N=CN=C3N)[C@H](O)[C@@H]1OP(=O)([O-])[O-])[C@@H](O)C(=O)NCCC(=O)NCCS
- H2O (WATER; mnx:WATER), H2O, charge 0, SMILES [H]O[H]

The same reaction in each source database:
- ModelSEED rxn10712 (fatty-acid-synthase---tri-methyl-lignoceric-acid; FASm2402; fatty acid synthase - tri-methyl-lignoceric acid): 2 NADPH + 3 H+ + D-methylmalonyl-CoA + di-methyl behenic acid = H2O + 2 NADP + CoA + CO2 + tri-methyl lignoceric acid
